Gluconeogenesis in Papiliotrema laurentii
Subsystem of papla-GEM, a genome-scale metabolic model of Papiliotrema laurentii. It holds 65 reactions and 49 genes.

- 3-methyl-2-oxobutanoate + H+ => CO2 + isobutyraldehyde in the cytoplasm. 3-methyl-2-oxobutanoate decarboxylase (EC 4.1.1.-, 4.1.1.1, 4.1.1.43, 4.1.1.74), encoded by PAPLA_01152. MetaNetX MNXR94922.
- H+ + isobutyraldehyde + NADH => isobutanol + NAD in the cytoplasm. aldehyde dehydrogenase (isobutyl alcohol, NAD) (EC 1.1.1.-, 1.1.1.1, 1.1.1.284), encoded by PAPLA_02635 or PAPLA_04110. MetaNetX MNXR95718.
- H+ + isobutyraldehyde + NADPH => isobutanol + NADP(+) in the cytoplasm. aldehyde dehydrogenase (isobutyl alcohol, NADP) (EC 1.1.1.2), encoded by PAPLA_00744 or PAPLA_01225 or PAPLA_02850 or PAPLA_03428. MetaNetX MNXR95719.
- acetaldehyde + H2O + NADP(+) => acetate + 2 H+ + NADPH in the cytoplasm. aldehyde dehydrogenase (acetaldehyde, NADP) (EC 1.2.1.4), encoded by PAPLA_01760 or PAPLA_02435 or PAPLA_03515 or PAPLA_04152 or PAPLA_04722 or PAPLA_05667. Rhea 25298; KEGG R00711; MetaNetX MNXR95750.
- acetate + ATP + CoA => acetyl-CoA + AMP + diphosphate in the cytoplasm. acetyl-CoA synthetase (EC 6.2.1.1), encoded by PAPLA_05332. Rhea 23176; KEGG R00235; MetaNetX MNXR95413.
- H2O + indol-3-ylacetaldehyde + NADP(+) => 2 H+ + indole-3-acetate + NADPH in the cytoplasm. aldehyde dehydrogenase (indole-3-acetaldehyde, NADP) (EC 1.2.1.4), encoded by PAPLA_01760 or PAPLA_02435 or PAPLA_03515 or PAPLA_04152 or PAPLA_04722 or PAPLA_05667. MetaNetX MNXR95746.
- (S)-3-methyl-2-oxopentanoate + H+ => 2-methylbutanal + CO2 in the cytoplasm. 3-methyl-2-oxopentanoate decarboxylase (EC 4.1.1.-, 4.1.1.1, 4.1.1.43, 4.1.1.74), encoded by PAPLA_01152. Rhea 21108; KEGG R03894; MetaNetX MNXR94925.
- 2-methylbutanal + H+ + NADH => 2-methylbutanol + NAD in the cytoplasm. aldehyde dehydrogenase (2-methylbutanol, NAD) (EC 1.1.1.-, 1.1.1.1, 1.1.1.284), encoded by PAPLA_02635 or PAPLA_04110. MetaNetX MNXR95716.
- 2-methylbutanal + H+ + NADPH => 2-methylbutanol + NADP(+) in the cytoplasm. aldehyde dehydrogenase (2-methylbutanol, NADP) (EC 1.1.1.-, 1.1.1.2), encoded by PAPLA_00744 or PAPLA_01202 or PAPLA_01225 or PAPLA_02343 or PAPLA_02850 or PAPLA_03365 or PAPLA_03428 or PAPLA_03526 or PAPLA_03552 or PAPLA_04010 or PAPLA_04694 or PAPLA_04731 or PAPLA_06040. MetaNetX MNXR95717.
- 4-methyl-2-oxopentanoate + H+ => 3-methylbutanal + CO2 in the cytoplasm. 4-methyl-2-oxopentanoate decarboxylase (EC 4.1.1.-), encoded by PAPLA_01152. MetaNetX MNXR137950.
- 3-methylbutanal + H+ + NADH => isoamylol + NAD in the cytoplasm. aldehyde dehydrogenase (isoamyl alcohol, NAD) (EC 1.1.1.-, 1.1.1.1, 1.1.1.284), encoded by PAPLA_02635 or PAPLA_04110. Rhea 18529; KEGG R05685; MetaNetX MNXR138038.
- 3-methylbutanal + H+ + NADPH => isoamylol + NADP(+) in the cytoplasm. aldehyde dehydrogenase (isoamyl alcohol, NADP) (EC 1.1.1.2), encoded by PAPLA_00744 or PAPLA_01225 or PAPLA_02850 or PAPLA_03428. Rhea 18525; KEGG R05686; MetaNetX MNXR138039.
- acetate + ATP + CoA => acetyl-CoA + AMP + diphosphate in the nucleus. acetyl-CoA synthetase nuclear (EC 6.2.1.1), encoded by PAPLA_05332. Rhea 23176; KEGG R00235; MetaNetX MNXR95413.
- acetaldehyde + H+ + NADH => ethanol + NAD in the mitochondrion. mitochondrial alcohol dehydrogenase (EC 1.1.1.1), encoded by PAPLA_02635. Rhea 25290; KEGG R00754; MetaNetX MNXR95725.
- 2-methylbutanal + H+ + NADH => 2-methylbutanol + NAD in the mitochondrion. aldehyde dehydrogenase (2-methylbutanol, NAD) (EC 1.1.1.1), encoded by PAPLA_02635. MetaNetX MNXR95716.
- H+ + NADH + phenylacetaldehyde => 2-phenylethanol + NAD in the cytoplasm. aldehyde dehydrogenase (2-phenylethanol, NAD) (EC 1.1.1.-, 1.1.1.1, 1.1.1.284), encoded by PAPLA_02635 or PAPLA_04110. KEGG R02611; MetaNetX MNXR95722.
- H+ + NADH + phenylacetaldehyde => 2-phenylethanol + NAD in the mitochondrion. aldehyde dehydrogenase (2-phenylethanol, NAD) (EC 1.1.1.1), encoded by PAPLA_02635. KEGG R02611; MetaNetX MNXR95722.
- H+ + NADPH + phenylacetaldehyde => 2-phenylethanol + NADP(+) in the cytoplasm. aldehyde dehydrogenase (2-phenylethanol, NADP) (EC 1.1.1.2), encoded by PAPLA_00744 or PAPLA_01225 or PAPLA_02850 or PAPLA_03428. MetaNetX MNXR95723.
- 3-aminopropanal + H2O + NAD => beta-alanine + 2 H+ + NADH in the cytoplasm. aldehyde dehydrogenase (3-aminopropanal, NAD) (EC 1.2.1.3), encoded by PAPLA_01760 or PAPLA_02435 or PAPLA_03515 or PAPLA_04152 or PAPLA_04722 or PAPLA_05667. Rhea 30695; KEGG R00904; MetaNetX MNXR95748.
- acetaldehyde + H2O + NAD => acetate + 2 H+ + NADH in the mitochondrion. aldehyde dehydrogenase (acetylaldehyde, NAD) (EC 1.2.1.5), encoded by PAPLA_00036 or PAPLA_01760 or PAPLA_02435 or PAPLA_03515 or PAPLA_04152 or PAPLA_04722 or PAPLA_05667. Rhea 25294; KEGG R00710; MetaNetX MNXR95749.
- acetate + ATP + CoA => acetyl-CoA + AMP + diphosphate in the mitochondrion. acetyl-CoA synthetase (EC 6.2.1.1), encoded by PAPLA_05332. Rhea 23176; KEGG R00235; MetaNetX MNXR95413.
- acetaldehyde + H2O + NADP(+) => acetate + 2 H+ + NADPH in the mitochondrion. aldehyde dehydrogenase (acetylaldehyde, NADP) (EC 1.2.1.5), encoded by PAPLA_00036 or PAPLA_01760 or PAPLA_02435 or PAPLA_03515 or PAPLA_04152 or PAPLA_04722 or PAPLA_05667. Rhea 25298; KEGG R00711; MetaNetX MNXR95750.
- H2O + indol-3-ylacetaldehyde + NAD => 2 H+ + indole-3-acetate + NADH in the mitochondrion. aldehyde dehydrogenase (indole-3-acetaldehyde, NAD) (EC 1.2.1.5), encoded by PAPLA_00036 or PAPLA_01760 or PAPLA_02435 or PAPLA_03515 or PAPLA_04152 or PAPLA_04722 or PAPLA_05667. Rhea 30867; KEGG R02678; MetaNetX MNXR95744.
- H2O + indol-3-ylacetaldehyde + NADP(+) => 2 H+ + indole-3-acetate + NADPH in the mitochondrion. aldehyde dehydrogenase (indole-3-acetaldehyde, NADP) (EC 1.2.1.5), encoded by PAPLA_00036 or PAPLA_01760 or PAPLA_02435 or PAPLA_03515 or PAPLA_04152 or PAPLA_04722 or PAPLA_05667. MetaNetX MNXR95746.
- 3-methylbutanal + H+ + NADH => isoamylol + NAD in the mitochondrion. aldehyde dehydrogenase (isoamyl alcohol, NAD) (EC 1.1.1.1), encoded by PAPLA_02635. Rhea 18529; KEGG R05685; MetaNetX MNXR138038.
- H+ + isobutyraldehyde + NADH => isobutanol + NAD in the mitochondrion. aldehyde dehydrogenase (isobutyl alcohol, NAD) (EC 1.1.1.1), encoded by PAPLA_02635. MetaNetX MNXR95718.
- H2O + NAD + phenylacetaldehyde => 2 H+ + NADH + phenylacetic acid in the cytoplasm. aldehyde dehydrogenase (phenylacetaldehyde, NAD) (EC 1.2.1.3), encoded by PAPLA_01760 or PAPLA_02435 or PAPLA_03515 or PAPLA_04152 or PAPLA_04722 or PAPLA_05667. Rhea 21392; KEGG R02536; MetaNetX MNXR95743;MNXR141948.
- H+ + indol-3-ylacetaldehyde + NADH => NAD + tryptophol in the mitochondrion. aldehyde dehydrogenase (tryptophol, NAD) (EC 1.1.1.1), encoded by PAPLA_02635. Rhea 14873; KEGG R02679; MetaNetX MNXR95724.
- 4-aminobutanal + H2O + NAD => gamma-aminobutyrate + 2 H+ + NADH in the mitochondrion. Aminobutyraldehyde dehydrogenase (EC 1.2.1.5), encoded by PAPLA_00036 or PAPLA_01760 or PAPLA_02435 or PAPLA_03515 or PAPLA_04152 or PAPLA_04722 or PAPLA_05667. Rhea 19105; KEGG R02549; MetaNetX MNXR95191.
- D-fructose 1-phosphate <=> D-glyceraldehyde + dihydroxyacetone phosphate in the cytoplasm. D-fructose 1-phosphate D-glyceraldehyde-3-phosphate-lyase (EC 4.1.2.13), encoded by PAPLA_03603. Rhea 30851; KEGG R02568; MetaNetX MNXR99460.
- D-fructose 1,6-bisphosphate <=> dihydroxyacetone phosphate + glyceraldehyde 3-phosphate in the cytoplasm. fructose-bisphosphate aldolase (EC 4.1.2.13), encoded by PAPLA_03603. Rhea 14729; KEGG R01068; MetaNetX MNXR99459;MNXR124532.
- sedoheptulose 1,7-bisphosphate <=> D-erythrose 4-phosphate + dihydroxyacetone phosphate in the cytoplasm. sedoheptulose 1,7-bisphosphate D-glyceraldehyde-3-phosphate-lyase (EC 4.1.2.13), encoded by PAPLA_03603. Rhea 30167; KEGG R01829; MetaNetX MNXR99461.
- dihydroxyacetone phosphate <=> glyceraldehyde 3-phosphate in the cytoplasm. triose-phosphate isomerase (EC 5.3.1.1), encoded by PAPLA_00094. Rhea 18585; KEGG R01015; MetaNetX MNXR104918.
- glyceraldehyde 3-phosphate + NAD + phosphate <=> 1,3-bisphospho-D-glycerate + H+ + NADH in the cytoplasm. glyceraldehyde-3-phosphate dehydrogenase (EC 1.2.1.12), encoded by PAPLA_01396. Rhea 10300; KEGG R01061; MetaNetX MNXR100040.
- 1,3-bisphospho-D-glycerate <=> 2,3-bisphospho-D-glyceric acid + H+ in the cytoplasm. diphosphoglyceromutase (EC 5.4.2.11), no gene assigned.
- 1,3-bisphospho-D-glycerate + ADP <=> 3-phosphonato-D-glycerate(3-) + ATP in the cytoplasm. phosphoglycerate kinase (EC 2.7.2.3), no gene assigned.
- 3-phosphonato-D-glycerate(3-) <=> 2-phospho-D-glyceric acid in the cytoplasm. phosphoglycerate mutase (EC 5.4.2.11), encoded by PAPLA_02614.
- 2-phospho-D-glyceric acid <=> H2O + phosphoenolpyruvate in the cytoplasm. enolase (EC 4.2.1.11), no gene assigned.
- ADP + H+ + phosphoenolpyruvate => ATP + pyruvate in the cytoplasm. pyruvate kinase (EC 2.7.1.40), encoded by PAPLA_05564. Rhea 18157; KEGG R00200; MetaNetX MNXR103371.
- H+ + pyruvate => acetaldehyde + CO2 in the cytoplasm. pyruvate decarboxylase (EC 4.1.1.-, 4.1.1.1, 4.1.1.43, 4.1.1.74), encoded by PAPLA_01152. Rhea 45484; KEGG R00224; MetaNetX MNXR103379.
- 2 acetaldehyde => (R)-acetoin in the cytoplasm. acetaldehyde condensation (EC 4.1.1.-, 4.1.1.1, 4.1.1.43, 4.1.1.74), encoded by PAPLA_01152. MetaNetX MNXR95211;MNXR123640.
- acetaldehyde + H+ + pyruvate => (R)-acetoin + CO2 in the cytoplasm. pyruvate decarboxylase (acetoin-forming) (EC 4.1.1.-, 4.1.1.1, 4.1.1.43, 4.1.1.74), encoded by PAPLA_01152. MetaNetX MNXR103380;MNXR123129.
- acetaldehyde + H+ + NADH => ethanol + NAD in the cytoplasm. alcohol dehydrogenase, (acetaldehyde to ethanol) (EC 1.1.1.1), encoded by PAPLA_02635. Rhea 25290; KEGG R00754; MetaNetX MNXR95725.
- ethanol + NAD => acetaldehyde + H+ + NADH in the cytoplasm. alcohol dehydrogenase (ethanol to acetaldehyde) (EC 1.1.1.1), encoded by PAPLA_02635. Rhea 25290; KEGG R00754; MetaNetX MNXR95725.
- acetaldehyde + H2O + NAD => acetate + H+ + NADH in the cytoplasm. acetaldehyde dehydrogenase (EC 1.2.1.3), encoded by PAPLA_00036 or PAPLA_01760 or PAPLA_02435 or PAPLA_03515 or PAPLA_04152 or PAPLA_04722 or PAPLA_05667. Rhea 25294; KEGG R00710; MetaNetX MNXR95749.
- formaldehyde + glutathione + NAD => H+ + NADH + S-formylglutathione in the cytoplasm. formaldehyde dehydrogenase (EC 1.1.1.-, 1.1.1.1, 1.1.1.284), encoded by PAPLA_04110. MetaNetX MNXR99236.
- ATP + D-fructose => ADP + D-fructose 6-phosphate + H+ in the cytoplasm. hexokinase (D-fructose:ATP) (EC 2.7.1.1), encoded by PAPLA_01860 or PAPLA_03777. Rhea 16125; KEGG R00867; MetaNetX MNXR106668;MNXR138998.
- D-glucose 6-phosphate <=> D-fructose 6-phosphate in the cytoplasm. glucose-6-phosphate isomerase (EC 5.3.1.9), encoded by PAPLA_03864. MetaNetX MNXR102535.
- ATP + D-fructose 6-phosphate => ADP + D-fructose 1,6-bisphosphate + H+ in the cytoplasm. phosphofructokinase (EC 2.7.1.11), encoded by PAPLA_01164. Rhea 16109; MetaNetX MNXR102507.
- D-fructose 1,6-bisphosphate + H2O => D-fructose 6-phosphate + phosphate in the cytoplasm. fructose-bisphosphatase (EC 3.1.3.11), encoded by PAPLA_04632. Rhea 11064; MetaNetX MNXR99465.
- ATP + D-glucose => ADP + D-glucose 6-phosphate + H+ in the cytoplasm. hexokinase (D-glucose:ATP) (EC 2.7.1.1, 2.7.1.2), encoded by PAPLA_01860 or PAPLA_03777. Rhea 17825; KEGG R00299; MetaNetX MNXR100612.
- D-glucose 6-phosphate <=> D-glucose 1-phosphate in the cytoplasm. phosphoglucomutase (EC 5.4.2.2), no gene assigned.
- ATP + D-mannose => ADP + D-mannose 6-phosphate + H+ in the cytoplasm. hexokinase (D-mannose:ATP) (EC 2.7.1.1), encoded by PAPLA_01860 or PAPLA_03777. Rhea 11028; KEGG R01326; MetaNetX MNXR95795;MNXR138046.
- H+ + indole-3-pyruvate => CO2 + indol-3-ylacetaldehyde in the cytoplasm. indole-3-pyruvate decarboxylase (EC 4.1.1.-, 4.1.1.1, 4.1.1.43, 4.1.1.74), encoded by PAPLA_01152. Rhea 18017; KEGG R01974; MetaNetX MNXR100837.
- H+ + indol-3-ylacetaldehyde + NADH => NAD + tryptophol in the cytoplasm. aldehyde dehydrogenase (tryptophol, NAD) (EC 1.1.1.-, 1.1.1.1, 1.1.1.284), encoded by PAPLA_02635 or PAPLA_04110. Rhea 14873; KEGG R02679; MetaNetX MNXR95724.
- ATP + oxaloacetate => ADP + CO2 + phosphoenolpyruvate in the cytoplasm. phosphoenolpyruvate carboxykinase (EC 4.1.1.49), encoded by PAPLA_06248. Rhea 18617; KEGG R00341; MetaNetX MNXR103099.
- CoA + NAD + pyruvate => acetyl-CoA + CO2 + NADH in the mitochondrion. pyruvate dehydrogenase (EC 1.2.4.1, 1.8.1.4, 2.3.1.12), encoded by PAPLA_04542 or (PAPLA_04816 and PAPLA_02580 and PAPLA_02484 and PAPLA_00369 and PAPLA_00369) or PAPLA_02883. Rhea 28042; KEGG R00209; MetaNetX MNXR102425.
- UDP-D-glucose <=> UDP-D-galactose in the cytoplasm. UDPglucose 4-epimerase (EC 5.1.3.2, 5.1.3.3), encoded by PAPLA_04096 or PAPLA_05330. Rhea 22168; KEGG R00291; MetaNetX MNXR105057;MNXR138907;MNXR141788.
- alpha-D-ribose 1-phosphate(2-) <=> ribose-5-phosphate in the cytoplasm. phosphopentomutase (EC 5.4.2.2, 5.4.2.7), no gene assigned.
- 5,10-methenyl-THF + H2O => 5-formyltetrahydrofolic acid + H+ in the mitochondrion. tetrahydrofolate aminomethyltransferase (EC 1.4.4.2, 1.8.1.4, 2.1.2.10), encoded by PAPLA_06127 and PAPLA_02484 and PAPLA_00539.
- dihydrolipoamide + NAD => H+ + lipoamide + NADH in the mitochondrion. glycine-cleavage complex (lipoamide) (EC 1.2.4.2, 1.4.4.2, 1.8.1.4, 2.1.2.10, 2.3.1.61), encoded by (PAPLA_03685 and PAPLA_02484 and PAPLA_01932) or PAPLA_03721 or (PAPLA_03685 and PAPLA_02484 and PAPLA_01932) or PAPLA_03721 or PAPLA_01932 or PAPLA_03721. Rhea 33059; KEGG R01698; MetaNetX MNXR100066.
- 2-oxoglutarate + H+ + lipoamide => CO2 + S(8)-succinyldihydrolipoamide in the mitochondrion. oxoglutarate dehydrogenase (lipoamide) (EC 1.2.4.2, 1.8.1.4, 2.3.1.61), encoded by (PAPLA_03685 and PAPLA_02484 and PAPLA_01932) or PAPLA_03721. MetaNetX MNXR95657.
- CoA + S(8)-succinyldihydrolipoamide => dihydrolipoamide + succinyl-CoA in the mitochondrion. oxoglutarate dehydrogenase (dihydrolipoamide S-succinyltransferase) (EC 1.2.4.2, 1.8.1.4, 2.3.1.61), encoded by (PAPLA_03685 and PAPLA_02484 and PAPLA_01932) or PAPLA_03721. MetaNetX MNXR95656.
- ATP + sedoheptulose 7-phosphate => ADP + H+ + sedoheptulose 1,7-bisphosphate in the cytoplasm. phosphofructokinase (s7p) (EC 2.7.1.11), encoded by PAPLA_01164. Rhea 31443; KEGG R01843; MetaNetX MNXR102510.
- sedoheptulose 1,7-bisphosphate => phosphate + sedoheptulose 7-phosphate in the cytoplasm. sedoheptulose bisphosphatase (EC 3.1.3.37), encoded by PAPLA_05868. Rhea 17461; KEGG R01845; MetaNetX MNXR104279.